Reactions of a pathway with the enzymes measured for them
1. H+ + NADPH + O2 + Naphthalene <-> H2O + NADP+ + (1R,2S)-Naphthalene 1,2-oxide
2. H+ + NADPH + O2 + Naphthalene <-> H2O + NADP+ + (1S,2R)-Naphthalene 1,2-oxide
3. Reduced glutathione + Trichloroethene <-> HCl + S-(1,2-Dichlorovinyl)glutathione
4. H+ + NADPH + O2 + Trichloroethene <-> H2O + NADP+ + TCE epoxide
5. H+ + NADPH + O2 + Trichloroethene <-> H2O + NADP+ + Chloral
6. H+ + NADPH + O2 + 1,2-Dibromoethane <-> H2O + NADP+ + Hydrobromic acid + 2-Bromoacetaldehyde
7. Reduced glutathione + 1,2-Dibromoethane <-> 2 Hydrobromic acid + Glutathione episulfonium ion
8. H+ + NADPH + O2 + Bromobenzene <-> H2O + NADP+ + Bromobenzene-3,4-oxide
9. H+ + NADPH + O2 + Bromobenzene <-> H2O + NADP+ + Bromobenzene-2,3-oxide
10. NAD+ + H2O + Aldophosphamide <-> NADH + H+ + 3-[Amino-[bis(2-chloroethyl)amino]phosphoryl]oxypropanoate
   aldehyde dehydrogenase [NAD(P)+] (EC 1.2.1.5): Homo sapiens
11. H2O + NADP+ + Aldophosphamide <-> H+ + NADPH + 3-[Amino-[bis(2-chloroethyl)amino]phosphoryl]oxypropanoate
12. NAD+ + H2O + Pyridine-4-aldehyde <-> NADH + H+ + Isonicotinic acid
   aldehyde dehydrogenase [NAD(P)+] (EC 1.2.1.5): Homo sapiens
13. H2O + NADP+ + Pyridine-4-aldehyde <-> H+ + NADPH + Isonicotinic acid
   aldehyde dehydrogenase [NAD(P)+] (EC 1.2.1.5): Homo sapiens
14. NAD+ + H2O + Propanal <-> NADH + H+ + Propanoate
   aldehyde dehydrogenase (NAD+) (EC 1.2.1.3): Bos taurus; Equus caballus ALDH2 (P12762); Homo sapiens ALDH1A1 (P00352), ALDH2 (P05091), ALDH9A1 (P49189), ALDH7A1 (P49419); Oryctolagus cuniculus; Ovis aries; Rattus norvegicus Aldh3a1 (P11883), Aldh2 (P11884), Aldh1a7 (P13601), Aldh1a1 (P51647), Aldh9a1 (Q9JLJ3)
   aldehyde dehydrogenase [NAD(P)+] (EC 1.2.1.5): Homo sapiens ALDH3A1 (P30838); Rattus norvegicus; Saccharomyces cerevisiae ALD5 (P40047), ALD4 (P46367)
   long-chain-aldehyde dehydrogenase (EC 1.2.1.48): Homo sapiens
   succinate-semialdehyde dehydrogenase (NAD+) (EC 1.2.1.24): Homo sapiens ALDH5A1 (P51649)
   With NAD(+) or NADP(+) as acceptor (EC 1.2.1): Rattus norvegicus Q7M053
   aminobutyraldehyde dehydrogenase (EC 1.2.1.19): Escherichia coli patD (P77674)
   lactaldehyde dehydrogenase (EC 1.2.1.22): Methanocaldococcus jannaschii MJ1411 (Q58806)
   L-aminoadipate-semialdehyde dehydrogenase (EC 1.2.1.31): Ctenopharyngodon idella aldh7a1 (P84463)
   2,5-dioxovalerate dehydrogenase (EC 1.2.1.26): Acinetobacter baylyi ACIAD0131 (Q6FFQ0)
   retinal dehydrogenase (EC 1.2.1.36): Homo sapiens ALDH1A1 (P00352); Oryctolagus cuniculus ALDH1A1 (Q8MI17)
   aldehyde dehydrogenase (NADP+) (EC 1.2.1.4): Saccharomyces cerevisiae ALD6 (P54115)
   L-glutamate gamma-semialdehyde dehydrogenase (EC 1.2.1.88): Homo sapiens
   activators (+): Mg2+
   inhibitors (-): ADPribose; Chloral hydrate; Disulfiram; Geranial; N,N'-Bis(dichloroacetyl)-1,8-octanediamine; S-Methyl-N,N-diethylthiocarbamate sulfoxide; cis-Citral; p-Chloromercuribenzoate
15. H2O + NADP+ + Propanal <-> H+ + NADPH + Propanoate
   formyltetrahydrofolate dehydrogenase (EC 1.5.1.6): Rattus norvegicus Aldh1l1 (P28037)
   aldehyde dehydrogenase [NAD(P)+] (EC 1.2.1.5): Homo sapiens ALDH3A1 (P30838); Rattus norvegicus; Saccharomyces cerevisiae ALD5 (P40047), ALD4 (P46367)
   aldehyde dehydrogenase (NAD+) (EC 1.2.1.3): Bacillus subtilis gucD (P42236); Homo sapiens
   alcohol dehydrogenase (EC 1.1.1.1): Pyrococcus furiosus adhA (O73949)
   aminobutyraldehyde dehydrogenase (EC 1.2.1.19): Escherichia coli patD (P77674)
   aldehyde dehydrogenase (NADP+) (EC 1.2.1.4): Arthrobacter nicotinovorans aldh (Q8GAK7); Escherichia coli aldB (P37685); Saccharomyces cerevisiae ALD6 (P54115)
   2,5-dioxovalerate dehydrogenase (EC 1.2.1.26): Acinetobacter baylyi ACIAD0131 (Q6FFQ0)
   phenylacetaldehyde dehydrogenase (EC 1.2.1.39): Aromatoleum aromaticum ebA4954 (Q5P171)
16. NAD+ + H2O + 1-Octanal <-> NADH + H+ + Octanoate
   aldehyde dehydrogenase (NAD+) (EC 1.2.1.3): Homo sapiens ALDH2 (P05091), ALDH7A1 (P49419); Rattus norvegicus
   aldehyde dehydrogenase [NAD(P)+] (EC 1.2.1.5): Homo sapiens ALDH3A1 (P30838); Mus musculus Aldh1a3 (Q9JHW9)
   long-chain-aldehyde dehydrogenase (EC 1.2.1.48): Homo sapiens
   inhibitors (-): Thyroid
17. H2O + NADP+ + 1-Octanal <-> H+ + NADPH + Octanoate
   aldehyde dehydrogenase [NAD(P)+] (EC 1.2.1.5): Homo sapiens ALDH3A1 (P30838)
   aldehyde dehydrogenase (NAD+) (EC 1.2.1.3): Bacillus subtilis gucD (P42236)
18. H+ + NADPH + O2 + 1,1-Dichloroethylene <-> H2O + NADP+ + Chloroacetyl chloride
19. H+ + NADPH + O2 + 1,1-Dichloroethylene <-> H2O + NADP+ + 1,1-Dichloroethylene epoxide
20. H+ + NADPH + O2 + 1,1-Dichloroethylene <-> H2O + NADP+ + 2,2-Dichloroacetaldehyde
21. NAD+ + H2O + Acetaldehyde <-> NADH + H+ + Acetate
   aldehyde dehydrogenase (NAD+) (EC 1.2.1.3): Bos taurus ALDH2 (P20000); Capra hircus; Equus caballus ALDH2 (P12762); Homo sapiens ALDH1A1 (P00352), ALDH2 (P05091), ADH1A (P07327), ALDH9A1 (P49189); Mus musculus; Rattus norvegicus Aldh1a7 (P13601), Aldh1a1 (P51647)
   aldehyde dehydrogenase [NAD(P)+] (EC 1.2.1.5): Homo sapiens ALDH3A1 (P30838); Rattus norvegicus Aldh3a1 (P11883); Saccharomyces cerevisiae
   long-chain-aldehyde dehydrogenase (EC 1.2.1.48): Homo sapiens
   succinate-semialdehyde dehydrogenase (NAD+) (EC 1.2.1.24): Homo sapiens ALDH5A1 (P51649)
   With NAD(+) or NADP(+) as acceptor (EC 1.2.1): Rattus norvegicus Q7M053
   aminobutyraldehyde dehydrogenase (EC 1.2.1.19): Escherichia coli patD (P77674)
   retinal dehydrogenase (EC 1.2.1.36): Homo sapiens ALDH1A1 (P00352)
   L-aminoadipate-semialdehyde dehydrogenase (EC 1.2.1.31): Ctenopharyngodon idella aldh7a1 (P84463)
   enzyme (EC ): Saccharomyces cerevisiae
   fluoroacetaldehyde dehydrogenase (EC 1.2.1.69): Streptomyces cattleya SCAT_0945 (F8JX40)
   L-glutamate gamma-semialdehyde dehydrogenase (EC 1.2.1.88): Homo sapiens
   inhibitors (-): 3-Benzyl-7,8-diacetoxy-2-methylchromone; 3-Phenyl-7-hydroxyflavone; 4'-Isopropylisoflavone; 7-Chloro-4A,5,6,7,8,8A-hexahydro-4-methyl-3-phenylcoumarin; 7-Hydroxy-4-phenylcoumarin; 7-Methyl-4-phenyl-3,4-dihydrocoumarin; ADPribose; Acacetin; Chloral hydrate; Daidzin; Disulfiram; Flavone; Genistein 7-O-beta-D-glucoside; Ononin; Prunetin; S-Methyl-N,N-diethylthiocarbamate sulfoxide; thio-NAD+
22. H2O + NADP+ + Acetaldehyde <-> H+ + NADPH + Acetate
   aldehyde dehydrogenase [NAD(P)+] (EC 1.2.1.5): Homo sapiens; Saccharomyces cerevisiae ALD5 (P40047), ALD4 (P46367)
   aldehyde dehydrogenase (NAD+) (EC 1.2.1.3): Equus caballus ALDH2 (P12762)
   aminobutyraldehyde dehydrogenase (EC 1.2.1.19): Escherichia coli patD (P77674)
   aldehyde dehydrogenase (NADP+) (EC 1.2.1.4): Arthrobacter nicotinovorans aldh (Q8GAK7); Escherichia coli aldB (P37685); Rattus norvegicus; Saccharomyces cerevisiae ALD6 (P54115)
   2,5-dioxovalerate dehydrogenase (EC 1.2.1.26): Acinetobacter baylyi ACIAD0131 (Q6FFQ0)
   phenylacetaldehyde dehydrogenase (EC 1.2.1.39): Aromatoleum aromaticum ebA4954 (Q5P171)
   L-glutamate gamma-semialdehyde dehydrogenase (EC 1.2.1.88): Homo sapiens
   activators (+): Mg2+
23. NAD+ + H2O + Benzaldehyde <-> NADH + H+ + Benzoate
   aldehyde dehydrogenase (NAD+) (EC 1.2.1.3): Equus caballus ALDH2 (P12762); Homo sapiens ALDH2 (P05091), ALDH7A1 (P49419); Rattus norvegicus Aldh1a7 (P13601), Aldh1a1 (P51647)
   aldehyde dehydrogenase [NAD(P)+] (EC 1.2.1.5): Homo sapiens; Mus musculus Aldh1a3 (Q9JHW9); Rattus norvegicus; Saccharomyces cerevisiae
   long-chain-aldehyde dehydrogenase (EC 1.2.1.48): Homo sapiens
   aminobutyraldehyde dehydrogenase (EC 1.2.1.19): Escherichia coli patD (P77674)
   L-aminoadipate-semialdehyde dehydrogenase (EC 1.2.1.31): Ctenopharyngodon idella aldh7a1 (P84463)
   fluoroacetaldehyde dehydrogenase (EC 1.2.1.69): Streptomyces cattleya SCAT_0945 (F8JX40)
   alcohol dehydrogenase (EC 1.1.1.1): Homo sapiens
24. H2O + NADP+ + Benzaldehyde <-> H+ + NADPH + Benzoate
   aldehyde dehydrogenase (NAD+) (EC 1.2.1.3): Rattus norvegicus Aldh3a1 (P11883)
   aldehyde dehydrogenase [NAD(P)+] (EC 1.2.1.5): Homo sapiens ALDH3A1 (P30838); Saccharomyces cerevisiae
   aminobutyraldehyde dehydrogenase (EC 1.2.1.19): Escherichia coli patD (P77674)
   aldehyde dehydrogenase (NADP+) (EC 1.2.1.4): Arthrobacter nicotinovorans aldh (Q8GAK7); Escherichia coli aldB (P37685)
25. H+ + NADPH + O2 + 7-Ethoxy-4-trifluoromethylcoumarin <-> Ethanol + NADP+ + 4-(Trifluoromethyl)umbelliferone
   unspecific monooxygenase (EC 1.14.14.1): Canis familiaris CYP2B11 (P24460); Homo sapiens CYP2B6 (P20813)
26. 1-Nitronaphthalene <-> 1-Nitrosonaphthalene
27. H+ + NADPH + O2 + 1-Nitronaphthalene <-> H2O + NADP+ + 1-Nitronaphthalene-7,8-oxide
28. H+ + NADPH + O2 + 1-Nitronaphthalene <-> H2O + NADP+ + 1-Nitronaphthalene-5,6-oxide
29. H+ + NADPH + O2 + (-)-Camphor <-> H2O + NADP+ + (-)-exo-5-Hydroxycamphor
   unspecific monooxygenase (EC 1.14.14.1): Homo sapiens CYP2A6 (P11509)
30. H+ + NADPH + O2 + Coumarin <-> H2O + NADP+ + Umbelliferone
   unspecific monooxygenase (EC 1.14.14.1): Homo sapiens CYP2A6 (P11509); Mus musculus Cyp2a5 (P20852)
   inhibitors (-): 2-Coumaranone
31. H+ + NADPH + O2 + Aflatoxin B1 <-> H2O + NADP+ + exo-Aflatoxin B1-8,9-epoxide
   unspecific monooxygenase (EC 1.14.14.1): Meleagris gallopavo CYP1A5 (G1MUB3), CYP3A37 (Q1PCR1)
   inhibitors (-): Ethynyl estradiol
32. H+ + NADPH + O2 + Aflatoxin B1 <-> H2O + NADP+ + Aflatoxin B1-8,9-epoxide
   unspecific monooxygenase (EC 1.14.14.1): Homo sapiens CYP1A2 (P05177), CYP3A4 (P08684)
33. H+ + NADPH + O2 + Aflatoxin B1 <-> H2O + NADP+ + Aflatoxin Q1
   unspecific monooxygenase (EC 1.14.14.1): Homo sapiens CYP3A4 (P08684); Meleagris gallopavo CYP3A37 (Q1PCR1)
34. H+ + NADPH + O2 + Benzpyrene <-> H2O + NADP+ + Benzo[a]pyrene-9,10-oxide
35. H+ + NADPH + O2 + Benzpyrene <-> H2O + NADP+ + Benzo[a]pyrene-4,5-oxide
36. H+ + NADPH + O2 + Benzpyrene <-> H2O + NADP+ + Benzo[a]pyrene-7,8-oxide
37. H+ + NADPH + O2 + 7-Ethoxyresorufin <-> Ethanol + NADP+ + Resorufin
   unspecific monooxygenase (EC 1.14.14.1): Canis familiaris; Gallus gallus CYP1A4 (P79760), CYP1A5 (P79761); Homo sapiens CYP1A2 (P05177); Salmo salar; Sus scrofa
   inhibitors (-): Ellipticine; alpha-Naphthoflavone
38. UDPglucuronate + Trichloroethanol <-> UDP + Trichloroethanol glucuronide
39. H+ + NADPH + O2 + Trichloroethanol <-> H2O + NADP+ + Trichloroacetate
40. Reduced glutathione + (1R,2S)-Naphthalene 1,2-oxide <-> (1R)-Hydroxy-(2R)-glutathionyl-1,2-dihydronaphthalene
41. (1R,2S)-Naphthalene 1,2-oxide <-> beta-Naphthol
42. H2O + (1R,2S)-Naphthalene 1,2-oxide <-> 1,2-Dihydronaphthalene-1,2-diol
43. (1R,2S)-Naphthalene 1,2-oxide <-> alpha-Naphthol
44. Reduced glutathione + (1S,2R)-Naphthalene 1,2-oxide <-> (1R)-Glutathionyl-(2R)-hydroxy-1,2-dihydronaphthalene
45. Reduced glutathione + (1S,2R)-Naphthalene 1,2-oxide <-> (1S)-Hydroxy-(2S)-glutathionyl-1,2-dihydronaphthalene
46. H2O + (1S,2R)-Naphthalene 1,2-oxide <-> 1,2-Dihydronaphthalene-1,2-diol
47. (1S,2R)-Naphthalene 1,2-oxide <-> alpha-Naphthol
48. (1S,2R)-Naphthalene 1,2-oxide <-> beta-Naphthol
49. TCE epoxide <-> Dichloroacetyl chloride
50. H2O + Chloral <-> Chloral hydrate
51. Reduced glutathione + 2-Bromoacetaldehyde <-> Hydrobromic acid + S-(Formylmethyl)glutathione
52. H2O + Glutathione episulfonium ion <-> S-(2-Hydroxyethyl)glutathione
53. Glutathione episulfonium ion <-> S-[2-(N7-Guanyl)ethyl]-N-acetyl-L-cysteine
54. Reduced glutathione + Bromobenzene-3,4-oxide <-> 3,4-Dihydro-3-hydroxy-4-S-glutathionyl bromobenzene
55. Bromobenzene-3,4-oxide <-> 4-Bromophenol
56. H2O + Bromobenzene-3,4-oxide <-> Bromobenzene-3,4-dihydrodiol
57. Reduced glutathione + Bromobenzene-2,3-oxide <-> 2,3-Dihydro-2-S-glutathionyl-3-hydroxy bromobenzene
58. H2O + Bromobenzene-2,3-oxide <-> Bromobenzene-2,3-dihydrodiol
59. Bromobenzene-2,3-oxide <-> 2-Bromophenol
60. H2O + Chloroacetyl chloride <-> Chloroacetic acid
61. Reduced glutathione + Chloroacetyl chloride <-> HCl + S-(2-Chloroacetyl)glutathione
62. Reduced glutathione + 1,1-Dichloroethylene epoxide <-> HCl + 2-(S-Glutathionyl)acetyl chloride
63. Reduced glutathione + 2,2-Dichloroacetaldehyde <-> S-(2,2-Dichloro-1-hydroxy)ethyl glutathione
64. H2O + 2,2-Dichloroacetaldehyde <-> 2,2-Dichloro-1,1-ethanediol
65. 1-Nitrosonaphthalene <-> N-Hydroxy-1-aminonaphthalene
66. Reduced glutathione + 1-Nitronaphthalene-7,8-oxide <-> 1-Nitro-7-hydroxy-8-glutathionyl-7,8-dihydronaphthalene
67. Reduced glutathione + 1-Nitronaphthalene-7,8-oxide <-> 1-Nitro-7-glutathionyl-8-hydroxy-7,8-dihydronaphthalene
68. Reduced glutathione + 1-Nitronaphthalene-5,6-oxide <-> 1-Nitro-5-glutathionyl-6-hydroxy-5,6-dihydronaphthalene
69. H2O + 1-Nitronaphthalene-5,6-oxide <-> 1-Nitro-5,6-dihydroxy-dihydronaphthalene
70. Reduced glutathione + 1-Nitronaphthalene-5,6-oxide <-> 1-Nitro-5-hydroxy-6-glutathionyl-5,6-dihydronaphthalene
71. Benzo[a]pyrene-9,10-oxide <-> 9-Hydroxybenzo[a]pyrene
72. Reduced glutathione + Benzo[a]pyrene-4,5-oxide <-> 4,5-Dihydro-4-hydroxy-5-S-glutathionyl-benzo[a]pyrene
73. H2O + Benzo[a]pyrene-7,8-oxide <-> Benzo[a]pyrene-7,8-diol
74. Trichloroacetate <-> Dichloroacetate
75. (1R)-Hydroxy-(2R)-glutathionyl-1,2-dihydronaphthalene <-> (1R)-Hydroxy-(2R)-N-acetyl-L-cysteinyl-1,2-dihydronaphthalene
76. H+ + NADPH + O2 + beta-Naphthol <-> H2O + NADP+ + Naphthalene-1,2-diol
77. H+ + NADPH + O2 + 1,2-Dihydronaphthalene-1,2-diol <-> H2O + NADP+ + 1,2-Dihydroxy-3,4-epoxy-1,2,3,4-tetrahydronaphthalene
78. NADP+ + 1,2-Dihydronaphthalene-1,2-diol <-> H+ + NADPH + Naphthalene-1,2-diol
   enzyme (EC ): Homo sapiens AKR1C2 (P52895)
   3alpha-hydroxysteroid dehydrogenase (B-specific) (EC 1.1.1.50): Homo sapiens AKR1C4 (P17516)
   trans-1,2-dihydrobenzene-1,2-diol dehydrogenase (EC 1.3.1.20): Macaca fuscata fuscata DHDH (Q7JK39); Oryctolagus cuniculus DHDH (Q9TV70); Sus scrofa DHDH (Q9TV69)
   inhibitors (-): Camphorquinone; Isoascorbate; L-Ascorbate
79. alpha-Naphthol <-> 1,4-Dihydroxynaphthalene
80. (1R)-Glutathionyl-(2R)-hydroxy-1,2-dihydronaphthalene <-> (1R)-N-Acetyl-L-cysteinyl-(2R)-hydroxy-1,2-dihydronaphthalene
81. (1S)-Hydroxy-(2S)-glutathionyl-1,2-dihydronaphthalene <-> (1S)-Hydroxy-(2S)-N-acetyl-L-cysteinyl-1,2-dihydronaphthalene
82. Dichloroacetyl chloride <-> Dichloroacetate
83. NAD+ + Chloral hydrate <-> NADH + H+ + Trichloroacetate
   carbonyl reductase (NADPH) (EC 1.1.1.184): Mesocricetus auratus
84. S-(Formylmethyl)glutathione <-> Thiodiacetic acid
85. S-(Formylmethyl)glutathione <-> S-(2-Hydroxyethyl)glutathione
86. S-(Formylmethyl)glutathione <-> Thiodiacetic acid sulfoxide
87. S-(2-Hydroxyethyl)glutathione <-> S-(2-Hydroxyethyl)-N-acetyl-L-cysteine
88. H+ + NADPH + O2 + 4-Bromophenol <-> H2O + NADP+ + 4-Bromophenol-2,3-epoxide
89. Bromobenzene-3,4-dihydrodiol <-> 4-Bromocatechol
90. H2O + 2-(S-Glutathionyl)acetyl chloride <-> 2-S-Glutathionyl acetate
91. Reduced glutathione + 2-(S-Glutathionyl)acetyl chloride <-> HCl + 2-(S-Glutathionyl)acetyl glutathione
92. N-Hydroxy-1-aminonaphthalene <-> 1-Naphthylamine
93. H+ + NADPH + O2 + 9-Hydroxybenzo[a]pyrene <-> H2O + NADP+ + 9-Hydroxybenzo[a]pyrene-4,5-oxide
94. Reduced glutathione + Benzo[a]pyrene-7,8-diol <-> H2O + 7,8-Dihydro-7-hydroxy-8-S-glutathionyl-benzo[a]pyrene
95. H+ + NADPH + O2 + Benzo[a]pyrene-7,8-diol <-> H2O + NADP+ + Benzo[a]pyrene-7,8-dihydrodiol-9,10-oxide
   unspecific monooxygenase (EC 1.14.14.1): Homo sapiens
96. Naphthalene-1,2-diol <-> 1,2-Naphthoquinone
97. 1,4-Dihydroxynaphthalene <-> 1,4-Naphthoquinone
98. 4-Bromophenol-2,3-epoxide <-> 4-Bromocatechol
99. 4-Bromocatechol <-> 4-Bromo-3,5-cyclohexadiene-1,2-dione
100. H2O + 2-(S-Glutathionyl)acetyl glutathione <-> Reduced glutathione + 2-S-Glutathionyl acetate

Pathway: Metabolism of xenobiotics by cytochrome P450 (SABIO-RK).